Relations of Homo sapiens BCL10 in Comparative Toxicogenomics Database, through Pathway Commons
Gene-to-gene relations here were derived automatically, often by joining two papers through a shared chemical. They need not mean that one gene acts on the other.

BCL10 has its expression controlled by TNF [PMID 30096344].
BCL10 is affected by Arsenic [PMID 19945496, 31739468]; Arsenic Trioxide [PMID 17530438]; Copper [PMID 30911355]; FREE Fe [PMID 31739468]; Iron [PMID 31739468]; Lactic Acid [PMID 30851411]; N(alpha)-methyl-L-tryptophan [PMID 31054353]; Resveratrol [PMID 23452621]; Zinc deficiency [PMID 18593933]; acrylamide [PMID 32763439]; aflatoxin B1 [PMID 27153756]; aripiprazole [PMID 31476115]; benzo[a]pyrene [PMID 27901495, 32234424]; calcitriol [PMID 21592394]; capsaicin [PMID 19502594]; carmustine [PMID 15980968]; chelator [PMID 30911355]; cisplatin [PMID 27392435]; cobalt dichloride [PMID 19376846]; copper(II) sulfate [PMID 19549813]; crocidolite asbestos [PMID 18687144]; curcumin [PMID 23452621]; cyclosporin A [PMID 20106945, 25562108]; deoxynivalenol [PMID 22846391, 35307453]; dioxygen [PMID 23452621].
BCL10 is affected by doxorubicin [PMID 29803840]; ethyl methanesulfonate [PMID 23649840]; formaldehyde [PMID 23649840]; genistein [PMID 22553218, 23452621, 26865667]; gold molecular entity [PMID 30096344, 34973136]; hydrogen peroxide [PMID 21179406]; ivermectin [PMID 32959892]; methyl methanesulfonate [PMID 23649840, 26011545]; methylmercury chloride [PMID 28001369]; o-anisidine [PMID 28089782]; ozone [PMID 31476115]; paraquat [PMID 18836921]; phenobarbital [PMID 19159669]; silver molecular entity [PMID 30096344]; testosterone [PMID 21592394].